Data on one enzyme class from the literature (BRENDA) (part 1 of 2)
Reaction and mechanism in Homo sapiens: glutaryl-CoA + electron-transfer flavoprotein = crotonyl-CoA + CO2 + reduced electron-transfer flavoprotein (structural bases and mechanism of dehydrogenation and decarboxylation reactions, active site structure with and without bound substrate, Glu370 is important) [Fu 2004]
Natural substrates and products in Homo sapiens: glutaryl-CoA + acceptor -> crotonyl-CoA + CO2 + reduced acceptor (deficiency causes glutaric aciduria type I, study on activities in wild type and mutants) [Liesert 1999]; glutaryl-CoA + acceptor -> crotonyl-CoA + CO2 + reduced acceptor (analysis of mutations causing glutaric acidemia type I) [Goodman 1998]; glutaryl-CoA + acceptor -> crotonyl-CoA + CO2 + reduced acceptor (involved in mitochondrial degradation of lysine, hydroxylysine, tryptophan) [Dwyer 2000]; glutaryl-CoA + acceptor -> crotonyl-CoA + CO2 + reduced acceptor [Dwyer 2001, Rao 2007]; glutaryl-CoA + electron transfer protein -> crotonoyl-CoA + CO2 + reduced electron transfer protein [Fu 2004]; enzyme deficiency leads to glutaric aciduria type I with accumulation of glutarate and 3-hydroxyglutarate with subsequent neuronal destruction during metabolic crises triggered by catabolic stress, treatment with isocaloric glucose and carnitine infusion and suspension of protein intake can recover the patient from apathy [Muehlhausen 2003]; glutaryl-CoA + acceptor -> crotonoyl-CoA + CO2 + reduced acceptor (part of the degradative pathway of the amino acids tryptophan, lysine, and hydroxylysine, enzyme deficiency leads to glutaric aciduria type I leading to nonspecific developmental delay, hypotonia, and macrocephaly with cerebral atrophyof prenatal onset) [Treacy 2003]; glutaryl-CoA + electron transfer flavoprotein -> crotonoyl-CoA + CO2 + reduced electron transfer flavoprotein [Westover 2003]; GCDH is a central enzyme in the catabolic pathway of L-tryptophan, L-lysine, and L-hydroxylysine [Sauer 2007]; glutaryl-CoA + FAD -> crotonoyl-CoA + CO2 + FADH2 [Wischgoll 2010, van der Watt 2010]; the decarboxylating and nondecarboxylating, EC 1.3.99.X from Desulfococcus multivorans, capabilities are provided by complex structural changes around the glutaconyl carboxylate group, the key factor being a Tyr to Val exchange strictly conserved between the two GDH types [Wischgoll 2010]; glutaryl-CoA + electron transfer flavoprotein -> (E)-but-2-enoyl-CoA + CO2 + reduced electron transfer flavoprotein [Begley 2011]; glutaryl-CoA + electron-transfer flavoprotein -> crotonyl-CoA + CO2 + reduced electron-transfer flavoprotein (overall reaction) [Ribeiro 2020]
Substrates and products in Homo sapiens: glutaryl-CoA + acceptor -> crotonyl-CoA + CO2 + reduced acceptor (acceptors: electron-transfer flavoprotein, phenylmethylsulfonyl fluoride, 2,6-dichlorophenolindophenol, phenazine methosulfate, methylene blue) [Lenich 1986, Dwyer 2000]; hexanoyl-CoA + acceptor -> ? + reduced acceptor [Lenich 1986, Westover 2001, Rao 2002]; glutaryl-CoA + human electron-transfer flavoprotein <=> crotonyl-CoA + CO2 + reduced human electron-transfer flavoprotein [Goodman 1995]; glutaconyl-CoA + ferrocenium hexafluorophosphate -> crotonyl-CoA + CO2 + ferricenium hexafluorophosphate [Dwyer 2000]; glutaryl-CoA + 2,6-dichlorophenol indophenol -> crotonoyl-CoA + CO2 + reduced 2,6-dichlorophenol indophenol [Dwyer 2000, Rao 2003, Westover 2003]; glutaryl-CoA + acceptor -> crotonyl-CoA + CO2 + reduced acceptor (analysis of mechanism , redox potential) [Dwyer 2000]; glutaryl-CoA + acceptor -> crotonyl-CoA + CO2 + reduced acceptor (acceptor: ferrocenium hexafluorophosphate) [Dwyer 2000, Westover 2001, Rao 2002, Dwyer 2001]; glutaryl-CoA + electron-transfer flavoprotein <=> crotonyl-CoA + CO2 + reduced electron-transfer flavoprotein [Dwyer 2000]; glutaryl-CoA + phenazine methosulfate <=> crotonyl-CoA + CO2 + reduced phenazine methosulfate [Dwyer 2000]; glutaconyl-CoA + acceptor <=> crotonyl-CoA + CO2 + reduced acceptor [Westover 2001]; glutaryl-CoA + acceptor -> crotonyl-CoA + CO2 + reduced acceptor (analysis of decarboxylation reaction, enzyme has intrinsic enoyl-CoA hydratase activity) [Westover 2001]; 4-nitrobutyryl-CoA + acceptor -> 4-nitro-but-2-enoyl-CoA + reduced acceptor [Rao 2002, Rao 2007]; 5-hexenoyl-CoA + acceptor -> ? + reduced acceptor [Rao 2002]; glutaramyl-CoA + acceptor -> ? + reduced acceptor [Rao 2002]; methyl-glutaryl-CoA + acceptor -> methyl-crotonyl-CoA + reduced acceptor [Rao 2002]; pentanoyl-CoA + acceptor -> ? + reduced acceptor [Rao 2002]; glutaryl-CoA + acceptor -> crotonyl-CoA + CO2 + reduced acceptor (site directed mutagenesis of binding site and analysis of mechanism) [Dwyer 2001]; 4-nitrobutyryl-CoA + electron transfer protein -> ? + CO2 + reduced electron transfer protein [Fu 2004]; glutaryl-CoA + acceptor -> crotonoyl-CoA + CO2 + reduced acceptor [Treacy 2003, Rao 2005, Rao 2006]; glutaconyl-CoA + acceptor -> crotonyl-CoA + CO2 + reduced acceptor (involvement of water in catalysis, previously unrecognized and in conflict with a classically held intramolecular 1,3-prototropic shift for protonation of crotonyl-CoA dienolate) [Rao 2005]
Substrates and products in Homo sapiens: octanoyl-CoA + acceptor -> ? + reduced acceptor [Rao 2005]; proteo-glutaryl-CoA + acceptor -> crotonoyl-CoA + CO2 + reduced acceptor [Rao 2005]; glutaconyl-CoA + acceptor -> crotonyl-CoA + CO2 + reduced acceptor [Rao 2006]; 3-thiaglutaryl-CoA + acceptor -> ? [Rao 2007]; glutaconyl-CoA + ferrocenium hexafluorophosphate => crotonyl-CoA + CO2 + ferricenium hexafluorophosphate (product: the kinetically favorable product is vinylacetyl-CoA, which is further isomerized to the thermodynamically stable normal product crotonyl-CoA) [Rao 2007]; glutaryl-CoA + acceptor -> crotonyl-CoA + CO2 + reduced acceptor [Koelker 2007a, Sauer 2007, McClelland Verity  2007, Koelker 2007b]; glutaryl-CoA + FAD -> crotonoyl-CoA + CO2 + FADH2 (detection using ferrocenium hexafluorophosphate) [Wischgoll 2010]; GCDH enzyme activity is measured following the reduction of DCPIP at 600 nm, with either PMS (artificial electron acceptor) or recombinant human ETF (GCDH natural electron acceptor), and glutaryl-CoA as electron donor, in 10 mM HEPES, pH 7.8 [Ribeiro 2020]
Cofactors in Homo sapiens: FAD [Lenich 1986, Rao 2007, Sauer 2007, Wischgoll 2010, van der Watt 2010]; FAD (flavoprotein) [Fu 2004]; flavin [Rao 2003]; electron acceptor: 2,6-dichlorophenol indophenol [Rao 2003]; FAD (prosthetic group, 1 per subunit) [Westover 2003]; FAD (oxidation of reduced FAD is much faster than the chemical steps that occur in the active site of the enzyme) [Rao 2006]; FAD (dependent) [Koelker 2007a]; electron transferring flavoprotein (ETF, the GCDH natural electron acceptor) [Ribeiro 2020]; FAD (wild-type and mutant FAD binding structures, overview) [Ribeiro 2020]; kinetics of flavin release, overview [Ribeiro 2020]; phenazine methosulfate (PMS, an artificial electron acceptor) [Ribeiro 2020]
Inhibitors (-) in Homo sapiens: 2-pentynoyl-CoA (mechanism-based inactivation, inhibition kinetics) [Rao 2003]; 3-thiaglutaryl-CoA (non-oxidizable analogue, which competes with 2-pentynoyl-CoA for the binding site) [Rao 2003]
Ki in Homo sapiens: 0.0069 mM for 3-thiaglutaryl-CoA (pH 7.6, 25°C) [Rao 2003]; 0.0228 mM for 3-thiaglutaryl-CoA (pH 7.6, 25°C) [Rao 2003]
KM in Homo sapiens: 0.042 mM for human electron-transfer flavoprotein [Goodman 1995]; 0.003 mM for glutaconyl-CoA [Westover 2001]; 0.004 mM for crotonyl-CoA [Westover 2001]; 0.003-0.005 mM for glutaryl-CoA [Rao 2002]; 0.0066 mM for glutaramyl-CoA [Rao 2002]; 0.014 mM for 4-nitrobutyryl-CoA [Rao 2002]; 0.02 mM for methyl-glutaryl-CoA [Rao 2002]; 0.024 mM for pentanoyl-CoA [Rao 2002]; 0.085 mM for hexanoyl-CoA [Rao 2002]; 0.105 mM for 5-hexenoyl-CoA [Rao 2002]; reaction and inhibition kinetics [Rao 2003]; steady-state kinetics [Westover 2003]; 0.0002 mM for electron transfer flavoprotein (mutant T429M, pH 7.6, 25°C) [Westover 2003]; 0.0004 mM for electron transfer flavoprotein (mutant A433V, pH 7.6, 25°C) [Westover 2003]; 0.0004 mM for electron transfer flavoprotein (recombinant wild-type enzyme, pH 7.6, 25°C) [Westover 2003]; 0.0005 mM for electron transfer flavoprotein (mutant A421T, pH 7.6, 25°C) [Westover 2003]; 0.0011 mM for electron transfer flavoprotein (mutant A421V, pH 7.6, 25°C) [Westover 2003]; 0.0064 mM for glutaryl-CoA (recombinant wild-type enzyme, pH 7.6, 25°C, electron acceptor is electron transfer flavoprotein) [Westover 2003]; 0.0074 mM for glutaryl-CoA (mutant A421T, pH 7.6, 25°C, electron acceptor is electron transfer flavoprotein) [Westover 2003]; 0.0123 mM for glutaryl-CoA (mutant A421V, pH 7.6, 25°C, electron acceptor is electron transfer flavoprotein) [Westover 2003]; 0.0261 mM for glutaryl-CoA (mutant A433V, pH 7.6, 25°C, electron acceptor is electron transfer flavoprotein) [Westover 2003]; 0.0481 mM for glutaryl-CoA (mutant T429M, pH 7.6, 25°C, electron acceptor is electron transfer flavoprotein) [Westover 2003]; 0.0034 mM for glutaryl-CoA [Rao 2005]; 0.0047 mM for glutaryl-CoA (at pH 6.5) [Rao 2006]; 0.0081 mM for glutaryl-CoA (at pH 7.6) [Rao 2006]; 0.034 mM for glutaryl-CoA (at pH 8.5) [Rao 2006]; Michaelis-Menten steady-state kinetic analysis for wild-type and mutant enzymes [Ribeiro 2020]; 0.02 mM for glutaryl-CoA (recombinant mutant V400M with ETF, pH 7.8, temperature not specified in the publication) [Ribeiro 2020]; 0.0211 mM for glutaryl-CoA (recombinant wild-type enzyme with ETF, pH 7.8, temperature not specified in the publication) [Ribeiro 2020]; 0.0326 mM for glutaryl-CoA (recombinant mutant R227P with ETF, pH 7.8, temperature not specified in the publication) [Ribeiro 2020]
kcat in Homo sapiens: 3.1 s-1 for human electron-transfer flavoprotein (recombinant protein) [Goodman 1995]; 4.8 s-1 for phenazine methosulfate [Dwyer 2000]; 4.8 s-1 for dichlorophenolindophenol [Dwyer 2000]; 5.7 s-1 for electron-transfer flavoprotein [Dwyer 2000]; 7.5 s-1 for ferrocenium hexafluorophosphate [Dwyer 2000]; 0.023 s-1 for glutaryl-CoA (oxidase activity) [Rao 2002]; 0.033 s-1 for 4-nitrobutyryl-CoA (oxidase activity) [Rao 2002]; 4.6 s-1 for glutaryl-CoA (mutant A421V, pH 7.6, 25°C, electron acceptor is electron transfer flavoprotein) [Westover 2003]; 4.8 s-1 for glutaryl-CoA (mutant A421T, pH 7.6, 25°C, electron acceptor is electron transfer flavoprotein) [Westover 2003]; 4.9 s-1 for glutaryl-CoA (mutant A433V, pH 7.6, 25°C, electron acceptor is electron transfer flavoprotein) [Westover 2003]; 6.7 s-1 for glutaryl-CoA (recombinant wild-type enzyme, pH 7.6, 25°C, electron acceptor is electron transfer flavoprotein) [Westover 2003]; 6.9 s-1 for glutaryl-CoA (mutant T429M, pH 7.6, 25°C, electron acceptor is electron transfer flavoprotein) [Westover 2003]; 3.87 s-1 for glutaryl-CoA [Rao 2005]; 5.5 s-1 for glutaconyl-CoA [Rao 2006]; 5.6 s-1 for glutaryl-CoA (at pH 6.5) [Rao 2006]; 11.3 s-1 for glutaryl-CoA (at pH 7.6) [Rao 2006]; 13.2 s-1 for glutaryl-CoA (at pH 8.5) [Rao 2006]; 0.28 s-1 for glutaryl-CoA (mutant enzyme E370D, at 25°C) [Rao 2007]; 2.04 s-1 for glutaconyl-CoA (mutant enzyme E370D, at 25°C in 50 mM potassium phosphate buffer, pH 7.6) [Rao 2007]; 5.5 s-1 for glutaconyl-CoA (mutant enzyme E370D, at 25°C in 50 mM potassium phosphate buffer, pH 7.6) [Rao 2007]; 5.6 s-1 for glutaryl-CoA (wild type enzyme, at 25°C) [Rao 2007]; 0.6 s-1 for glutaryl-CoA (recombinant mutant R227P with ETF, pH 7.8, temperature not specified in the publication) [Ribeiro 2020]; 1.3 s-1 for glutaryl-CoA (recombinant mutant V400M with ETF, pH 7.8, temperature not specified in the publication) [Ribeiro 2020]; 3.1 s-1 for glutaryl-CoA (recombinant wild-type enzyme with ETF, pH 7.8, temperature not specified in the publication) [Ribeiro 2020]
kcat/KM in Homo sapiens: 18.4 mM-1 s-1 for glutaryl-CoA (recombinant mutant R227P with ETF, pH 7.8, temperature not specified in the publication) [Ribeiro 2020]; 65 mM-1 s-1 for glutaryl-CoA (recombinant mutant V400M with ETF, pH 7.8, temperature not specified in the publication) [Ribeiro 2020]; 146.92 mM-1 s-1 for glutaryl-CoA (recombinant wild-type enzyme with ETF, pH 7.8, temperature not specified in the publication) [Ribeiro 2020]
Specific activity in Homo sapiens: 7.4 µmol/min/mg [Lenich 1986]; 0.00036 µmol/min/mg (recombinant mutant T429M, crude enzyme extract) [Westover 2003]; 0.00086 µmol/min/mg (recombinant mutant A421V, crude enzyme extract) [Westover 2003]; 0.00151 µmol/min/mg (recombinant mutant A321T, crude enzyme extract) [Westover 2003]; 0.00174 µmol/min/mg (recombinant wild-type enzyme, crude enzyme extract) [Westover 2003]; 0.0097 µmol/min/mg (recombinant mutant A433V, crude enzyme extract) [Westover 2003]; 5 µmol/min/mg (recombinant mutant R227P with ETF, pH 7.8, temperature not specified in the publication) [Ribeiro 2020]; 70 µmol/min/mg (recombinant mutant V400M with ETF, pH 7.8, temperature not specified in the publication) [Ribeiro 2020]; 112 µmol/min/mg (recombinant mutant R227P with PMS, pH 7.8, temperature not specified in the publication) [Ribeiro 2020]; 205 µmol/min/mg (recombinant wild-type enzyme with ETF, pH 7.8, temperature not specified in the publication) [Ribeiro 2020]; 1683 µmol/min/mg (recombinant mutant V400M with PMS, pH 7.8, temperature not specified in the publication) [Ribeiro 2020]; 2224 µmol/min/mg (recombinant wild-type enzyme with PMS, pH 7.8, temperature not specified in the publication) [Ribeiro 2020]
Function in Homo sapiens: metabolism (glutaryl-coenzyme A dehydrogenases involved in amino acid degradation catalyze both the dehydrogenation and decarboxylation of glutaryl-CoA to crotonoyl-CoA and CO2) [Wischgoll 2010]; Glutaryl-CoA dehydrogenase deficiency causes glutaric aciduria type 1, GA1, an autosomal recessive disorder of mitochondrial lysine and tryptophan degradation. In glutaric aciduria type 1, glutaryl-CoA and its derivatives are produced from intracerebral lysine and entrapped at high concentrations within the brain, where they interfere with energy metabolism. Biochemical toxicity triggers stroke-like striatal degeneration in susceptible children under 2 years of age. Although metabolic toxicity appears central to the pathophysiology of striatal necrosis, cerebrovascular changes probably also contribute to the process. Cerebral haemodynamics and the glutaric aciduria type 1 toxidrome, phenotype with atrophic striatal lesions, increased cerebrospinal fluid volume, interstitial brain oedema, acute striatal degeneration, low regional cerebral blood volume and signs of ischaemia, detailed overview in Amish population patients [Strauss 2010]; glutaric aciduria type 1, GA 1, cause by glutaryl-CoA dehydrogenase deficiency, is an inherited disorder of lysine and tryptophan catabolism that typically manifests in infants with acute cerebral injury associated with intercurrent illness, phenotypoes in black South African population, overview [van der Watt 2010]; physiological function (glutaryl-CoA dehydrogenase activity is required for the catabolism of the essential ketogenic amino acids lysine and tryptophan) [van der Watt 2010]; evolution (glutaryl-CoA dehydrogenase belongs to the acyl-CoA dehydrogenase enzyme family) [Begley 2011]; malfunction (defects in glutaryl-CoA dehydrogenase are involved in glutaric acidemia type 1, an inherited metabolic disorder which can cause macrocephaly, muscular rigidity, spastic paralysis and other progressive movement disorders in humans) [Begley 2011]; metabolism (the enzyme catalyzes an intermediate step in the metabolic breakdown of lysine and tryptophan) [Begley 2011]; physiological function (GCDH interacts directly, among others, with mitochondrial proteins, dihydrolipoamide S-succinyltransferase involved in the formation of glutaryl-CoA, and the beta-subunit of the electron transfer flavoprotein serving as electron acceptordihydrolipoamide S-succinyltransferase involved in the formation of glutaryl-CoA, and the beta-subunit of the electron transfer flavoprotein serving as electron acceptor) [Schmiesing 2014]
Function in Homo sapiens: malfunction (glutaric aciduria type I (GA-I) is an autosomal recessive neurometabolic disease caused by mutations in the GCDH gene that encodes for glutaryl-CoA dehydrogenase (GCDH), a flavoprotein involved in the metabolism of tryptophan, lysine and hydroxylysin) [Ribeiro 2020]; metabolism (glutaryl-CoA dehydrogenase (GCDH), a flavoprotein, is involved in the metabolism of tryptophan, lysine and hydroxylysin) [Ribeiro 2020]; structure comparisons of wild-type and mutant enzyme proteins, FAD binding structures, overview [Ribeiro 2020]
Localisation in Homo sapiens: mitochondrion [Lenich 1986, Goodman 1995, Fu 2004, Treacy 2003, Koelker 2007a, Koelker 2007b, van der Watt 2010, Ribeiro 2020]; mitochondrion (mitochondrial matrix) [Schmiesing 2017]; mitochondrion (mitochondrial proteins interacting directly with GCDH are, among others, dihydrolipoamide S-succinyltransferase involved in the formation of glutaryl-CoA, and the beta-subunit of the electron transfer flavoprotein serving as electron acceptor) [Schmiesing 2014]
Source tissue in Homo sapiens: liver [Lenich 1986]; CCD-841-CoN cell [Yeh 2006]; colorectal cancer cell (overexpression of GCDH) [Yeh 2006]; intestinal epithelium [Yeh 2006]; blood [Strauss 2007]; fibroblast [Koelker 2007a, Koelker 2007b, van der Watt 2010]; leukocyte [Koelker 2007a]; brain [Strauss 2010]
Variants in Homo sapiens: A377T (naturally occurring mutation from patient with glutaric acidemia type I, dissociation to inactive monomers or dimers) [Fu 2004]; A377V (naturally occurring mutation from patient with glutaric acidemia type I, dissociation to inactive monomers or dimers) [Fu 2004]; A389E (naturally occurring mutation from patient with glutaric acidemia type I, dissociation to inactive monomers or dimers) [Fu 2004]; A389V (naturally occurring mutation from patient with glutaric acidemia type I, dissociation to inactive monomers or dimers) [Fu 2004]; T385M (naturally occurring mutation from patient with glutaric acidemia type I, dissociation to inactive monomers or dimers) [Fu 2004]; E370D (mutant is more sensitive against inactivation by 3-thiaglutaryl-CoA compared to the wild-type enzyme, irreversible inactivation) [Rao 2003]; M263V (analysis of a naturally occurring mutation in a Turkish patient with glutaric aciduria type I) [Muehlhausen 2003]; R227P (naturally occurring mutation leading to reduced enzyme activity, mildly altered phenotype, physiological analysis, absence of glutarate and 3-hydroxyglutarate in serum and in urine, overview) [Treacy 2003]; A421T (site-directed mutagenesis, altered Km, kcat is only slightly affected, slightly reduced activity compared to the wild-type enzyme) [Westover 2003]; A421V (site-directed mutagenesis, altered Km, kcat is only slightly affected, reduced activity compared to the wild-type enzyme) [Westover 2003]; A433E (site-directed mutagenesis, nearly inactive mutant) [Westover 2003]; A433V (site-directed mutagenesis, altered Km, kcat is only slightly affected, reduced activity compared to the wild-type enzyme) [Westover 2003]; T429M (site-directed mutagenesis, altered Km, kcat is only slightly affected, reduced activity compared to the wild-type enzyme) [Westover 2003]; E370Q (does not catalyze detectable exchange of 4c methyl protons of crotonyl-CoA) [Rao 2005]; E370Q (the dienolate intermediate observed upon decarboxylation of glutaconyl-CoA can be detected with E370Q GCD but not with wild-type, because the crotonyl-CoA dienolate forms a charge-transfer complex with the oxidized FAD and the substitution of a glutamine residue for Glu370 prevents rapid protonation of the dienolate) [Rao 2006]; E370D (the mutation results in a 24% decrease in the rate constant for proton abstraction at C-2 of 3-thiaglutaryl-CoA, the net rate constant for flavin reduction due to hydride transfer from C-3 of the natural substrate decreases by 81% due to the mutation) [Rao 2007]
Variants in Homo sapiens: C1296T (the mutation leads to glutaryl-CoA dehydrogenase deficiency) [Strauss 2007]; F236L/S259P (this genotype exhibits 3% GCDH activity) [Koelker 2007b]; G171W/V410M (this genotype exhibits 8% GCDH activity) [Koelker 2007b]; M1V/R227P (this genotype exhibits 4% GCDH activity) [Koelker 2007b]; R161Q/C228R (this genotype exhibits 25% GCDH activity) [Koelker 2007b]; S225W (this genotype exhibits 6% GCDH activity) [Koelker 2007b]; Y155H/A421V (this genotype exhibits 5% GCDH activity) [Koelker 2007b]; A293T (naturally occruing mutation in GCDH) [van der Watt 2010]; Q59P (naturally occruing mutation in GCDH) [van der Watt 2010]; R402W (naturally occruing mutation in GCDH) [van der Watt 2010]; studies of 18 missense mutations identified in glutaric aciduria type 1 patients affecting surface amino acids. The stability of half of the GCDH mutants is significantly reduced. None of the mutations impairs the 3D structure of GCDH. All GCDH mutants are correctly translocated into mitochondria [Schmiesing 2017]; R88A (expression of mutant results in the disruption of mitochondrial architecture forming longitudinal structures composed of stacks of cristae and partial loss of the outer mitochondrial membrane) [Schmiesing 2017]; R88C (expression of mutant results in the disruption of mitochondrial architecture forming longitudinal structures composed of stacks of cristae and partial loss of the outer mitochondrial membrane) [Schmiesing 2017]; R88K (expression of mutant results in the disruption of mitochondrial architecture forming longitudinal structures composed of stacks of cristae and partial loss of the outer mitochondrial membrane) [Schmiesing 2017]; R88M (expression of mutant results in the disruption of mitochondrial architecture forming longitudinal structures composed of stacks of cristae and partial loss of the outer mitochondrial membrane) [Schmiesing 2017]; Y155H (mutant exhibits a reduced interaction with dihydrolipoamide succinyl transferase) [Schmiesing 2017]; R227P (a naturally occuring GCDH disease-related mutation involved in glutaric aciduria type I (GA-I). Heterozygous patients harbouring the two mutations GCDH-p.Arg227Pro and GCDH-p.Val400Met show increased residual enzymatic activity in relation to homozygous patients with only one of the mutations, suggesting a complementation effect between the two. The mutant shows 95% reduced activity compared to wild-type) [Ribeiro 2020]; V400M (a naturally occuring GCDH disease-related mutation involved in glutaric aciduria type I (GA-I). Heterozygous patients harbouring the two mutations GCDH-p.Arg227Pro and GCDH-p.Val400Met show increased residual enzymatic activity in relation to homozygous patients with only one of the mutations, suggesting a complementation effect between the two. Thermal stress affects cofactor binding in the GCDH-p.Val400Met mutant. In vivo the p.Val400Met variant displays impaired interaction with the partner ETF, resulting in the lower values observed in patient fibroblasts. The mutant shows 24% reduced activity compared to wild-type) [Ribeiro 2020]
Subunits in Homo sapiens: tetramer (4 * 58800, SDS-PAGE) [Lenich 1986]; subunit interaction analysis of wild-type and mutant enzymes, overview [Fu 2004]; analysis of tertiary structure of wild-type and mutant enzymes, overview [Westover 2003]; tetramer (4 * 43600, recombinant wild-type enzyme, SDS-PAGE) [Westover 2003]; structure determination and comparison of carboxylating GDH to the Desulfococcus multivorans nondecarboxylating GDH, EC 1.3.99.X, overview [Wischgoll 2010]
Molecular weight in Homo sapiens: 58800 Da (4 * 58800, SDS-PAGE) [Lenich 1986]; 256000 Da (gel filtration) [Lenich 1986]; 43600 Da (4 * 43600, recombinant wild-type enzyme, SDS-PAGE) [Westover 2003]
pH optimum in Homo sapiens: 7.6 (assay at) [Rao 2003]; 7.6 (assay at, electron acceptor electron transfer flavoprotein) [Westover 2003]; 8 (assay at, electron acceptor 2,6-dichlorophenol indophenol) [Westover 2003]; 7.8 (assay at) [Wischgoll 2010, Ribeiro 2020]; 7.5 (assay at) [van der Watt 2010]
pH range in Homo sapiens: 6.5-8.5 [Rao 2006]
Temperature optimum in Homo sapiens: 25 °C (assay at) [Rao 2003, Westover 2003]; 30 °C (assay at) [Wischgoll 2010]; 37 °C (assay at) [van der Watt 2010]
Thermal stability in Homo sapiens: 51.9 °C (denaturation of mutant A421V, pH 7.0) [Westover 2003]; 52 °C (denaturation of mutant A433V, pH 7.0) [Westover 2003]; 53.7 °C (denaturation of mutant T429M, pH 7.0) [Westover 2003]; 55.7 °C (denaturation of mutant A421T, pH 7.0) [Westover 2003]; 63.8 °C (denaturation of recombinant wild-type enzyme, pH 7.0) [Westover 2003]; 43-53 °C (apparent thermal denaturation midpoint (Tm) of GCDH wild -type and mutants using different techniques, overview) [Ribeiro 2020]
Crystal structure in Homo sapiens: 15 mg/ml purified recombinant enzyme in 20 mM HEPES, pH 7.5, 100 mM NaCl, enzyme is free or in complex with 4-nitrobutyryl-CoA, hanging drop vapour diffusion method, equal volumes of protein and precipitant solution, the latter containing 100 mM MES, pH 6.5, 30% PEG monomethyl ether 5000, 0.2 M ammonium sulfate, 19°C, addition of 0.1% octyl beta-D-glucopyranoside, 0.4 mM acetoacetyl-CoA, with or without addition of 0.4 mM 4-nitrobutyryl-CoA, X-ray diffraction structure determination and analysis at 2.1 A and 2.6 A resolution, respectively [Fu 2004]; hanging drop vapour diffusion method with 100 mM MES buffer, pH 6.5, 30% poly(ethyleneglycol) monomethyl ether 5000, and 0.2 M ammonium sulfate, at 19°C, in complex with 4-nitrobutyric acid [Rao 2007]; purified GDH, hanging drop vapor diffusion method, 10 mg/ml protein in 10 mM MES, pH 6.0, 0.5 M KCl, 10% w/v glycerol, 1 mM DTT, 1 mM FAD, and glutaryl-CoA, are mixed with an equal volume of reservoir solution containing 15% v/v MPD, 0.1 M imidazole, pH 6.5, 0.2 M KCl, and 2% PEG 3350, at 4°C, 2 days, X-ray diffraction structure determination and analysis [Wischgoll 2010]
Cloning in Homo sapiens: wild type and mutant of patient with glutaric acidemia type I [Goodman 1995]; expression of wild-type and mutant enzymes in Escherichia coli [Westover 2003]; expressed in Escherichia coli [Rao 2005]; GCDH genotyping in black South African population, overview [van der Watt 2010]; recombinant expression of C-terminally His6-tagged wild-type and mutant enzymes in Escherichia coli strain BL21(DE3) [Ribeiro 2020]
Purification in Homo sapiens: recombinant wild-type and mutant enzymes from Escherichia coli, except for mutant A433E, different yields from recombinant cell culture [Westover 2003]; recombinant His6-tagged wild-type and mutant enzymes from Escherichia coli strain BL21(DE3) by nickel affinity chromatography [Ribeiro 2020]
Application in Homo sapiens: medicine (altered expression levels in colorectal cancer, which is mainly associated with fatty acid metabolic pathways, speculated to have an important role linked to carcinogenesis) [Yeh 2006]; medicine (glutaryl-CoA dehydrogenase deficiency (glutaric acidemia type 1, GA1) is a disorder of lysine and tryptophan degradation that results in accumulation of glutaric acid and 3-hydroxyglutaric acid in the brain and other tissues) [Strauss 2007]; medicine (glutaryl-CoA dehydrogenase deficiency (glutaric acidaemia or aciduria type I) is an autosomal recessive disease which is characterized by an accumulation of glutaric acid, 3-hydroxyglutaric acid, glutaconic acid (less frequently), and glutarylcarnitine in body fluids and tissues) [Koelker 2007a]; medicine (glutaryl-CoA dehydrogenase deficiency is an autosomal recessive disease characterized by the accumulation of glutaric and 3-hydroxyglutaric acids in tissues and body fluids causing uncompetitive inhibition of alpha-ketoglutarate dehydrogenase complex) [Sauer 2007]; medicine (glutaryl-CoA dehydrogenase deficiency leads to strong glutaric acid and 3-hydroxyglutaric acid accumulation in the central nervous system) [McClelland Verity  2007]; medicine (glutaric acid, 3-hydroxyglutric acid, and glutarylcarnithine accumulate in patients with GCDH deficiency) [Koelker 2007b]; medicine (studies of 18 missense mutations identified in glutaric aciduria type 1 patients affecting surface amino acids. The stability of half of the GCDH mutants is significantly reduced. None of the mutations impairs the 3D structure of GCDH. All GCDH mutants are correctly translocated into mitochondria) [Schmiesing 2017]

Enzyme: EC 1.3.8.6: glutaryl-CoA dehydrogenase (ETF).
Synonyms: decarboxylating glutaryl-coenzyme A dehydrogenase, GCD, GCDH, GDH, GDHGeo, glutaryl coenzyme A dehydrogenase, glutaryl-CoA dehydrogenase, glutaryl-coenzyme A dehydrogenase, More
KEGG pathways: Benzoate degradation; Biosynthesis of secondary metabolites; Butanoate metabolism; Fatty acid degradation; Lysine degradation; Microbial metabolism in diverse environments; Tryptophan metabolism
MetaCyc pathways: crotonate fermentation (to acetate and cyclohexane carboxylate); glutaryl-CoA degradation
BRENDA pathways: tryptophan metabolism
Protein in Homo sapiens: studied in [Lenich 1986, Liesert 1999, Goodman 1998, Westover 2003, Rao 2005, Yeh 2006, Strauss 2007, Koelker 2007a, Sauer 2007, Lopez-Laso 2007, McClelland Verity  2007, Koelker 2007b, Strauss 2010, Begley 2011]; recombinant enzyme [Goodman 1995, Dwyer 2000, Westover 2001, Rao 2002, Dwyer 2001]; GCDH (Q92947) (mature mitochondrial enzyme without targeting sequence) [Fu 2004]; GCDH (Q92947) [Rao 2003, Rao 2006, Rao 2007, Wischgoll 2010, Schmiesing 2017, Schmiesing 2014, Ribeiro 2020]; patient suffering glutaric aciduria type I [Muehlhausen 2003]; patient suffering glutaric aciduria type I, an autosomal recessive inborn error [Treacy 2003]; black South African population [van der Watt 2010]

References:
[Lenich 1986] Lenich, A.C.; Goodman, S.I. The purification and characterization of glutaryl-coenzyme A dehydrogenase from porcine and human liver (1986), J. Biol. Chem., 261, 4090-4096.
[Liesert 1999] Liesert, M.; Zschocke, J.; Hoffmann, G.F.; Muhlhauser, N.; Buckel, W. Biochemistry of glutaric aciduria type I: activities of in vitro expressed wild-type and mutant cDNA encoding human glutaryl-CoA dehydrogenase (1999), J. Inherit. Metab. Dis., 22, 256-258.
[Goodman 1995] Goodman, S.I.; Kratz, L.E.; DiGiulio, K.A.; Biery, B.J.; Goodman, K.E.; Isaya, G.; Frerman, F.E. Cloning of glutaryl-CoA dehydrogenase cDNA, and expression of wild type and mutant enzymes in Escherichia coli (1995), Hum. Mol. Genet., 4, 1493-1498.
[Goodman 1998] Goodman, S.I.; Stein, D.E.; Schlesinger, S.; Christensen, E.; Schwartz, M.; Greenberg, C.R.; Elpeleg, O.N. Glutaryl-CoA dehydrogenase mutations in glutaric acidemia (type I): Review and report of thirty novel mutations (1998), Hum. Mutat., 12, 141-144.
[Dwyer 2000] Dwyer, T.M.; Rao, K.S.; Goodman, S.I.; Frerman, F.E. Proton abstraction reaction, steady-state kinetics, and oxidation-reduction potential of human glutaryl-CoA dehydrogenase (2000), Biochemistry, 39, 11488-11499.
[Westover 2001] Westover, J.B.; Goodman, S.I.; Frerman, F.E. Binding, hydration, and decarboxylation of the reaction intermediate glutaconyl-Coenzyme A by human Glutaryl-CoA dehydrogenase (2001), Biochemistry, 40, 14106-14114.
[Rao 2002] Rao, K.S.; Vander Velde, D.; Dwyer, T.M.; Goodman, S.I.; Frerman, F.E. Alternate substrates of human glutaryl-CoA dehydrogenase: Structure and reactivity of substrates, and identification of a novel 2-enoyl-CoA product (2002), Biochemistry, 41, 1274-1284.
[Dwyer 2001] Dwyer, T.M.; Rao, K.S.; Westover, J.B.; Kim, J.J.P.; Frerman, F.E. The function of Arg-94 in the oxidation and decarboxylation of glutaryl-CoA by human glutaryl-CoA dehydrogenase (2001), J. Biol. Chem., 276, 133-138.
[Fu 2004] Fu, Z.; Wang, M.; Paschke, R.; Rao, K.S.; Frerman, F.E.; Kim, J.J. Crystal structures of human glutaryl-CoA dehydrogenase with and without an alternate substrate: structural bases of dehydrogenation and decarboxylation reactions (2004), Biochemistry, 43, 9674-9684.
[Rao 2003] Rao, K.S.; Albro, M.; Vockley, J.; Frerman, F.E. Mechanism-based inactivation of human glutaryl-CoA dehydrogenase by 2-pentynoyl-CoA: rationale for enhanced reactivity (2003), J. Biol. Chem., 278, 26342-26350.
[Muehlhausen 2003] Muehlhausen, C.; Christensen, E.; Schwartz, M.; Muschol, N.; Ullrich, K.; Lukacs, Z. Severe phenotype despite high residual glutaryl-CoA dehydrogenase activity: a novel mutation in a Turkish patient with glutaric aciduria type I (2003), J. Inherit. Metab. Dis., 26, 713-714.
[Treacy 2003] Treacy, E.P.; Lee-Chong, A.; Roche, G.; Lynch, B.; Ryan, S.; Goodman, S. Profound neurological presentation resulting from homozygosity for a mild glutaryl-CoA dehydrogenase mutation with a minimal biochemical phenotype (2003), J. Inherit. Metab. Dis., 26, 72-74.
[Westover 2003] Westover, J.B.; Goodman, S.I.; Frerman, F.E. Pathogenic mutations in the carboxyl-terminal domain of glutaryl-CoA dehydrogenase: effects on catalytic activity and the stability of the tetramer (2003), Mol. Genet. Metab., 79, 245-256.
[Rao 2005] Rao, K.S.; Albro, M.; Zirrolli, J.A.; Vander Velde, D.; Jones, D.N.M.; Frerman, F.E. Protonation of crotonyl-CoA dienolate by human glutaryl-CoA dehydrogenase occurs by solvent-derived protons (2005), Biochemistry, 44, 13932-13940.
[Rao 2006] Rao, K.S.; Albro, M.; Dwyer, T.M.; Frerman, F.E. Kinetic mechanism of glutaryl-CoA dehydrogenase (2006), Biochemistry, 45, 15853-15861.
[Yeh 2006] Yeh, C.S.; Wang, J.Y.; Cheng, T.L.; Juan, C.H.; Wu, C.H.; Lin, S.R. Fatty acid metabolism pathway play an important role in carcinogenesis of human colorectal cancers by Microarray-Bioinformatics analysis (2006), Cancer Lett., 233, 297-308.
[Rao 2007] Rao, K.S.; Fu, Z.; Albro, M.; Narayanan, B.; Baddam, S.; Lee, H.J.; Kim, J.J.; Frerman, F.E. The effect of a Glu370Asp mutation in glutaryl-CoA dehydrogenase on proton transfer to the dienolate intermediate (2007), Biochemistry, 46, 14468-14477.
[Strauss 2007] Strauss, K.A.; Lazovic, J.; Wintermark, M.; Morton, D.H. Multimodal imaging of striatal degeneration in Amish patients with glutaryl-CoA dehydrogenase deficiency (2007), Brain, 130, 1905-1920.
[Koelker 2007a] Koelker, S.; Christensen, E.; Leonard, J.V.; Greenberg, C.R.; Burlina, A.B.; Burlina, A.P.; Dixon, M.; Duran, M.; Goodman, S.I.; Koeller, D.M.; Mueller, E.; Naughten, E.R.; Neumaier-Probst, E.; Okun, J.G.; Kyllerman, M.; Surtees, R.A.; Wilcken, B.; Hoffmann, G.F.; Burgard, P. Guideline for the diagnosis and management of glutaryl-CoA dehydrogenase deficiency (glutaric aciduria type I) (2007), J. Inherit. Metab. Dis., 30, 5-22.
[Sauer 2007] Sauer, S.W. Biochemistry and bioenergetics of glutaryl-CoA dehydrogenase deficiency (2007), J. Inherit. Metab. Dis., 30, 673-680.
[Lopez-Laso 2007] Lopez-Laso, E.; Garcia-Villoria, J.; Martin, E.; Duque, P.; Cano, A.; Ribes, A. Classic and late-onset neurological disease in two siblings with glutaryl-CoA dehydrogenase deficiency (2007), J. Inherit. Metab. Dis., 30, 979.
[McClelland Verity  2007] McClelland Verity , M.V.; Gissen Pau, G.P.; Hendriksz Chri, H.C.; Chakrapani Anupa, C.A. Glutaryl-CoA dehydrogenase deficiency (2007), Pediatr. Res., 61, 134-135.
[Koelker 2007b] Koelker, S.; Garbade, S.F.; Boy, N.; Maier, E.M.; Meissner, T.; Muehlhausen, C.; Hennermann, J.B.; Luecke, T.; Haeberle, J.; Baumkoetter, J.; Haller, W.; Muller, E.; Zschocke, J.; Burgard, P.; Hoffmann, G.F. Decline of acute encephalopathic crises in children with glutaryl-CoA dehydrogenase deficiency identified by newborn screening in Germany (2007), Pediatr. Res., 62, 357-363.
[Wischgoll 2010] Wischgoll, S.; Demmer, U.; Warkentin, E.; Guenther, R.; Boll, M.; Ermler, U. Structural basis for promoting and preventing decarboxylation in glutaryl-coenzyme A dehydrogenases (2010), Biochemistry, 49, 5350-5357.
[Strauss 2010] Strauss, K.A.; Donnelly, P.; Wintermark, M. Cerebral haemodynamics in patients with glutaryl-coenzyme A dehydrogenase deficiency (2010), Brain, 133, 76-92.
[van der Watt 2010] van der Watt, G.; Owen, E.P.; Berman, P.; Meldau, S.; Watermeyer, N.; Olpin, S.E.; Manning, N.J.; Baumgarten, I.; Leisegang, F.; Henderson, H. Glutaric aciduria type 1 in South Africa-high incidence of glutaryl-CoA dehydrogenase deficiency in black South Africans (2010), Mol. Genet. Metab., 101, 178-182.
[Begley 2011] Begley, D.W.; Davies, D.R.; Hartley, R.C.; Hewitt, S.N.; Rychel, A.L.; Myler, P.J.; Van Voorhis, W.C.; Staker, B.L.; Stewart, L.J. Probing conformational states of glutaryl-CoA dehydrogenase by fragment screening (2011), Acta Crystallogr. Sect. F, 67, 1060-1069.
[Schmiesing 2017] Schmiesing, J.; Lohmoeller, B.; Schweizer, M.; Tidow, H.; Gersting, S.W.; Muntau, A.C.; Braulke, T.; Muehlhausen, C. Disease-causing mutations affecting surface residues of mitochondrial glutaryl-CoA dehydrogenase impair stability, heteromeric complex formation and mitochondria architecture (2017), Hum. Mol. Genet., 26, 538-551 .
[Schmiesing 2014] Schmiesing, J.; Schlueter, H.; Ullrich, K.; Braulke, T.; Muehlhausen, C. Interaction of glutaric aciduria type 1-related glutaryl-CoA dehydrogenase with mitochondrial matrix proteins (2014), PLoS ONE, 9, e87715 .
[Ribeiro 2020] Ribeiro, J.; Lucas, T.; Bross, P.; Gomes, C.; Henriques, B. Potential complementation effects of two disease-associated mutations in tetrameric glutaryl-CoA dehydrogenase is due to inter subunit stability-activity counterbalance (2020), Biochim. Biophys. Acta, 1868, 140269 .